EC 1.1.1.284: S-(hydroxymethyl)glutathione dehydrogenase (BRENDA) (part 5 of 11)

Protein in Ogataea angusta: studied in [Kato 1990, Eggeling 1980, Eggeling 1978]; alcohol dehydrogenase III [Van Ophem 1994]; FLD1 (Q96V39) [Baerends 2002]; gene FLD1 [Ben Ali 2007, Demkiv 2007]; genetically-engineered methylotrophic yeast [Nikitina 2007]
Natural substrates and products in Ogataea angusta: formaldehyde + glutathione + NAD+ -> S-formylglutathione + NADH + H+ [Kato 1990]; formaldehyde + glutathione + NAD+ -> S-formylglutathione + NADH + H+ (enzyme of methanol dissimilation. When cells are grown on glucose, the enzyme is not detected during the exponential growth, but is formed in the late stationary phase without addition of methanol. Enzyme is synthesized during growth on sorbitol, glycerol, ribose and xylose) [Eggeling 1978]; formaldehyde + glutathione + NAD+ -> S-formylglutathione + NADH + H+ (principal enzyme for biological formaldehyde oxidation) [Van Ophem 1994]; key enzyme required for the catabolism of methanol as a carbon source and certain primary amines, such as methylamine as nitrogen sources in methylotrophic yeasts. The expression of FLDH1 is strictly regulated and can be controlled at two expression levels by manipulation of the growth conditions. The gene is strongly induced under methylotrophic growth conditions. Moderate expression is obtained under conditions in which a primary amine, e.g. methylamine is used as nitrogen source [Baerends 2002]; formaldehyde + glutathione + NAD+ -> S-formylglutathione + NADH + H+ (the true substrate is S-hydroxymethylglutathione, spontaneously formed from formaldehyde and glutathione) [Ben Ali 2007, Nikitina 2007]; formaldehyde + glutathione + NAD+ -> S-formylglutathione + NADH + H+ (key enzyme in formaldehyde metabolism in microorganisms) [Demkiv 2007]
Substrates and products in Ogataea angusta: formaldehyde + glutathione + NAD+ -> S-formylglutathione + NADH + H+ [Eggeling 1980, Eggeling 1978, Van Ophem 1994]; formaldehyde + glutathione + NAD+ -> S-formylglutathione + NADH + H+ (the true substrate is a hemimercaptal, S-hydroxymethylglutathione, spontaneously formed from formaldehyde and glutathione) [Demkiv 2007]; enzyme detection in a coupled reaction of formaldehyde oxidation with formazan production from chromogenic agent NTB [Demkiv 2007]
Cofactors in Ogataea angusta: NAD+ [Kato 1990, Eggeling 1980, Eggeling 1978, Van Ophem 1994]; NAD+ (dependent on) [Ben Ali 2007]
Activators (+) in Ogataea angusta: formaldehyde induces the enzyme expression [Demkiv 2007]
Specific activity in Ogataea angusta: 12 µmol/min/mg (purified recombinant enzyme) [Ben Ali 2007]; 4 µmol/min/mg (native strain Tf 11-6) [Demkiv 2007]; 17 µmol/min/mg (purified recombinant enzyme, 25°C) [Demkiv 2007]; 27 µmol/min/mg (purified recombinant enzyme, 37°C) [Demkiv 2007]
Variants in Ogataea angusta: construction of a formaldehyde-selective biosensor using NAD+- and glutathione-dependent recombinant formaldehyde dehydrogenase as a bio-recognition element immobilized on the surface of Si/SiO2/Si3N4 structure, evaluation by capacitance measurements, best sensitivity is observed in 2.5 mM borate buffer, pH 8.4 [Ben Ali 2007]; construction of a bi-enzyme biosensor based on NAD+- and glutathione-dependent recombinant genetically-engineered methylotrophic yeast formaldehyde dehydrogenase activity and from Bacillus stearothermophilus diaphorase activity as bio-recognition elements for a formaldehyde assay, overview, the sensor architecture comprises a first layer containing diaphorase cross-linked with an osmium complex-modified redox polymer (poly(vinylpyridine)-[osmium-(N,N'-methylated-2,2'-biimidalzole)3]3+/2+ complex) and a second layer formed by additional cross-linking of FDH with poly(ethylene glycol)(400)diglycidyl ether on the top, optimization, overview [Nikitina 2007]
Subunits in Ogataea angusta: x * 40000, recombinant enzyme, SDS-PAGE [Demkiv 2007]
Molecular weight in Ogataea angusta: 40000 Da (x * 40000, recombinant enzyme, SDS-PAGE) [Demkiv 2007]
pH optimum in Ogataea angusta: 8 [Kato 1990, Van Ophem 1994]; 8.4 (enzyme immobilized on the surface of Si/SiO2/Si3N4 structure) [Ben Ali 2007]; 7.5-8.5 (recombinant enzyme) [Demkiv 2007]; 8 (assay at) [Nikitina 2007]
Temperature optimum in Ogataea angusta: 25 °C (assay at) [Ben Ali 2007, Nikitina 2007]; 50 °C (recombinant enzyme) [Demkiv 2007]
Temperature range in Ogataea angusta: 30-65 °C (60% of maximal activity at 30°C and 65°C) [Demkiv 2007]
pH stability in Ogataea angusta: 7-8.5 (purified recombinant enzyme, stabel) [Demkiv 2007]
Thermal stability in Ogataea angusta: 40 °C (10 min, purified recombinant enzyme, completely stable) [Demkiv 2007]; 55 °C (10 min, purified recombinant enzyme, 70% remaining activity) [Demkiv 2007]; 60 °C (10 min, purified recombinant enzyme, 25% remaining activity) [Demkiv 2007]; 70 °C (5 min, purified recombinant enzyme, complete inactivation) [Demkiv 2007]
Cloning in Ogataea angusta: construction of a FDHoverproducing strain by insertion of the FLD1 gene with the own promoter into the integrative plasmid pYT1 containing the LEU2 gene of Saccharomyces cerevisiae as a selective marker , multi-copy integration and expression in strain NCYC 495 (leu1-1) [Ben Ali 2007]; overexpression in Hansenula polymorpha strain Tf 11-6, method optimization for recombinant large scale production, overview [Demkiv 2007]
Purification in Ogataea angusta: recombinant enzyme from strain NCYC 495 by anion exchange chromatography [Ben Ali 2007]; recombinant enzyme 3.8fold from overproducing Hansenula polymorpha strain Tf 11-6 by two steps of anion exchange chromatography and ammonium sulfate fractionation [Demkiv 2007]
Application in Ogataea angusta: analysis (direct enzymatic assay of formaldehyde dehydrogenase permits screening of yeast colonies) [Eggeling 1980]; analysis (the enzyme is useful in a formaldehyde-selective biosensor using NAD+- and glutathione-dependent recombinant formaldehyde dehydrogenase as a bio-recognition element immobilized on the surface of Si/SiO2/Si3N4 structure) [Ben Ali 2007]; degradation (the enzyme is useful in elimination of formaldehyde, a toxic mutagen mediating apoptosis in cells, from consumers goods and environment) [Demkiv 2007]; diagnostics (the enzyme is useful for determination of formaldehyde in consumers goods and environment) [Demkiv 2007]; environmental protection (the enzyme is useful in elimination of formaldehyde, a toxic mutagen mediating apoptosis in cells, from consumers goods and environment) [Demkiv 2007]; analysis (usage of the enzyme in a bi-enzyme biosensor based on NAD+- and glutathione-dependent recombinant formaldehyde dehydrogenase activity and diaphorase activity for a formaldehyde assay, overview) [Nikitina 2007]

Protein in Chlamydomonas reinhardtii: A8IY20 [Lindermayr 2018]; CHLRE_12g543350v5 (A0A2K3D6Q9) [Jahnova 2019]; studied in [Tagliani 2021]
Natural substrates and products in Chlamydomonas reinhardtii: S-nitrosoglutathione + NAD(P)H + H+ => GSSG + ammonia + NAD(P)+ [Lindermayr 2018]; in the dehydrogenase mode, GSNOR using NAD+ as a coenzyme the oxidation of S-hydroxymethylglutathione (HMGSH), spontaneously formed from formaldehyde and glutathione to S-formylglutathione, which is further hydrolyzed to glutathione and formate by S-formylglutathione hydrolase. In the reductase mode, GSNOR catalyzes the reduction of S-nitrosoglutathione (GSNO) using NADH to an unstable intermediate N-hydroxysulfinamide (GSNHOH). Depending on the local concentration of GSH, GSNHOH is either decomposed to glutathione disulfide (GSSG) and hydroxylamine at high GSH levels, or at low GSH levels spontaneously converts to glutathione sulfinamid (GSONH2), which can be hydrolyzed to glutathione sulfinic acid (GSOOH) and ammonia. Another factor involved in the regulation of GSNO turnover is the accessibility of NADH, a cosubstrate in the reduction of GSNO [Jahnova 2019]; S-(hydroxymethyl)glutathione + NAD+ -> S-formylglutathione + NADH + H+ [Jahnova 2019]; S-nitrosoglutathione + NADH + H+ => GSSG + ammonia + NAD+ [Jahnova 2019]
Substrates and products in Chlamydomonas reinhardtii: no substrate: glutathione disulfide [Tagliani 2021]; S-hydroxymethylglutathione + NAD+ -> S-formylglutathione + NADH + H+ [Tagliani 2021]; S-nitrosoglutathione + NADH + H+ -> GSH + NAD+ + NO [Tagliani 2021]
Cofactors in Chlamydomonas reinhardtii: NADH [Lindermayr 2018, Jahnova 2019, Tagliani 2021]; NADPH [Lindermayr 2018]; GSNOR cannot use NADPH in the reduction of GSNO [Jahnova 2019]; almost no activity with NADPH [Tagliani 2021]
Metals and ions in Chlamydomonas reinhardtii: Zn2+ (the enzyme is a homodimer coordinating two zinc atoms per subunit) [Lindermayr 2018]; Zn2+ (the catalytic domain contains two zinc ions. One zinc ion (Zn402) may have a structural role and it is coordinated with a tetrahedral geometry by cysteine residues Cys100, 103, 106 and 114 in both apo- and holoforms . The second zinc ion (Zn401) lies in the active site and has a catalytic role as a Lewis acid, activating the functional group of the substrate) [Tagliani 2021]
Inhibitors (-) in Chlamydomonas reinhardtii: oxidative post-translationally modification of GSNOR inhibits the activity of the enzyme suggesting a direct crosstalk between reactive oxygen species (ROS)- and reactive nitrogen species (RNS)-signaling [Lindermayr 2018]; methyl methanethiosulfonate (complete inactivation) [Tagliani 2021]; not inhibitory: N-ethylmaleimide [Tagliani 2021]
KM in Chlamydomonas reinhardtii: 0.0143 mM for NADH (pH 7.9, temperature not specified in the publication) [Tagliani 2021]; 0.0249 mM for S-nitrosoglutathione (pH 7.9, temperature not specified in the publication) [Tagliani 2021]
kcat in Chlamydomonas reinhardtii: 26.6 s-1 for S-nitrosoglutathione (pH 7.9, temperature not specified in the publication) [Tagliani 2021]; 27 s-1 for NADH (pH 7.9, temperature not specified in the publication) [Tagliani 2021]
kcat/KM in Chlamydomonas reinhardtii: 1070 mM-1 s-1 for S-nitrosoglutathione (pH 7.9, temperature not specified in the publication) [Tagliani 2021]; 1860 mM-1 s-1 for NADH (pH 7.9, temperature not specified in the publication) [Tagliani 2021]
Function in Chlamydomonas reinhardtii: evolution (GSNOR belongs to the class III alcohol dehydrogenase family) [Lindermayr 2018]; malfunction (oxidative post-translationally modification of GSNOR inhibits the activity of the enzyme suggesting a direct crosstalk between ROS- and RNS-signaling, regulatory effects of reactive oxygen species (ROS) on GSNOR, overview. Physiological function of ROS-dependent inhibition of GSNOR) [Lindermayr 2018]; cysteine residues are targets for reversible and irreversible redox-modifications and play an important role in redox signaling. GSNOR is remarkably cysteine rich. In total plant GSNORs have 14 to 16 cysteine residues. Thirteen of them are highly conserved within plant GSNORs. Three of them (Cys10, Cys271, Cys370) are located on the protein surface making them directly accessible for post-translational modifications. Moreover, three cysteine residues (Cys47, Cys177, Cys271) are located in the substrate binding site, where Cys47 and Cys177 are coordinating the catalytic Zn2+ together with His69 and a water molecule. The structural Zn2+ is coordinated by Cys99, Cys102, Cys105, and Cys113. Accessibility and physico-chemical features of cysteine residues define their redox-reactivity and the 3-dimensional structure of GSNOR allows to identifying such surface-exposed, redox-sensitive cysteine residues [Lindermayr 2018]; physiological function (nitric oxide radical (radical NO) acts as signaling molecule in plants being involved in diverse physiological processes such as germination, root growth, stomata closing and response to biotic and abiotic stress. S-Nitrosoglutathione (GSNO) is the storage and transport form of radical NO and has a very important function in radical NO signaling since it can transfer its radical NO moiety to other proteins (trans-nitrosylation). The level of GSNO and thus the level of S-nitrosylated proteins are regulated by GSNO-reductase (GSNOR). In this way, this enzyme regulates the S-nitrosothiol levels and plays a balancing role in fine-tuning radical NO signaling) [Lindermayr 2018]; evolution (GSNOR is evolutionarily conserved, it is reclassified as S-(hydroxymethyl)glutathione dehydrogenase (EC 1.1.1.284). FALDH and ADH3 are identical enzymes. GSNOR also is a Zn-dependent medium-chain class III alcohol dehydrogenase (ADH3, EC 1.1.1.1). GSNOR also is glutathione-dependent formaldehyde dehydrogenase (FALDH, EC 1.2.1.1). Eukaryotic GSNORs are highly conserved and unusually cysteine-rich proteins) [Jahnova 2019]
Function in Chlamydomonas reinhardtii: physiological function (S-nitrosoglutathione reductase (GSNOR) is the master regulator of protein S-nitrosation in plant NO signaling. GSNOR functions are mediated by its enzymatic activity, which catalyzes irreversible GSNO conversion to oxidized glutathione within the cellular catabolism of nitric oxide. GSNOR is involved in the maintenance of balanced levels of reactive nitrogen species and in the control of cellular redox state. Important role of GSNOR and S-nitrosation in adaptation of Chlamydomonas reinhardtii to salt stress) [Jahnova 2019]
Expression in Chlamydomonas reinhardtii: an important role of NO, GSNOR, and S-nitrosation in response to salt stress is described in Chlamydomonas reinhardtii. NO production via increased nitrate reductase, but not NOS-like enzyme, activity is induced by salt stress to trigger the defense response. Induction or inactivation of antioxidant enzymes and GSNOR varied in connection with the duration of salt stress. Short-term stress causes the enzymes to scavenge ROSs and RNSs and balance cellular redox status. Long-term stress inactivates them significantly by RNS-induced protein S-nitrosation, resulting in oxidative damage and reduced cell viability. Salt stress induced the accumulation of S-nitrosothiols and S-nitrosation of GSNOR, glutathione S-transferase, and ubiquitin-like protein; S-nitrosation is reduced by thioredoxin-h5 (TRXh5), while it is enhanced by GSNOR inhibitor DA [Jahnova 2019]
Localisation in Chlamydomonas reinhardtii: cytosol [Jahnova 2019]
Subunits in Chlamydomonas reinhardtii: homodimer [Lindermayr 2018]; dimer (2 * 40000, SDS-PAGE, 2 * 41500, MALDI-TOF) [Tagliani 2021]
Molecular weight in Chlamydomonas reinhardtii: 96000 Da (gel filtration) [Tagliani 2021]
Thermal stability in Chlamydomonas reinhardtii: 25-50 °C (30 min, no loss of activity) [Tagliani 2021]; 65 °C (rapid inactivation above) [Tagliani 2021]
Crystal structure in Chlamydomonas reinhardtii: structure of GSNOR1 of both apo- and holoform, to 1.8 A and 2.3 A resolution, respectively [Tagliani 2021]
Cloning in Chlamydomonas reinhardtii: expression in Escherichia coli [Tagliani 2021]
Purification in Chlamydomonas reinhardtii: recombinant protein, purified by Ni2+ affinity chromatography [Tagliani 2021]
Names used in Chlamydomonas reinhardtii: GSNOR [Lindermayr 2018, Jahnova 2019]; S-nitrosoglutathione reductase [Lindermayr 2018, Jahnova 2019]; ADH3 [Jahnova 2019]; FALDH [Jahnova 2019]; HMGSH dehydrogenase [Jahnova 2019]; GSNOR1 [Tagliani 2021]

Protein in Lactuca sativa: ADH3 (J7GHV7) [Ticha 2017, Lindermayr 2018]; ADH3 (J7GHV7) (cvs. UCDM2 and Mariska) [Ticha 2018]
Natural substrates and products in Lactuca sativa: S-nitrosoglutathione + NAD(P)H + H+ => GSSG + ammonia + NAD(P)+ [Lindermayr 2018]; S-nitrosoglutathione + NADH + H+ => GSSG + ammonia + NAD+ [Ticha 2018]
Substrates and products in Lactuca sativa: S-(hydroxymethyl)glutathione + NAD+ -> S-formylglutathione + NADH + H+ [Ticha 2017]; S-nitrosoglutathione + NADH + H+ -> ? + NAD+ [Ticha 2017]
Cofactors in Lactuca sativa: NADH [Lindermayr 2018, Ticha 2018]; NADPH [Lindermayr 2018]
Metals and ions in Lactuca sativa: Zn2+ (the enzyme is a homodimer coordinating two zinc atoms per subunit) [Lindermayr 2018]
Inhibitors (-) in Lactuca sativa: Decanoic acid [Ticha 2017]; dodecanoic acid [Ticha 2017]; glutathione [Ticha 2017]; N6022 [Ticha 2017]; octanoic acid [Ticha 2017]; oxidative post-translationally modification of GSNOR inhibits the activity of the enzyme suggesting a direct crosstalk between reactive oxygen species (ROS)- and reactive nitrogen species (RNS)-signaling [Lindermayr 2018]
IC50 in Lactuca sativa: 0.00037 mM for N6022 (pH 8.0, 30°C) [Ticha 2017]; 0.56 mM for dodecanoic acid (pH 8.0, 30°C) [Ticha 2017]; 2.3 mM for glutathione (pH 8.0, 30°C) [Ticha 2017]; 4.5 mM for octanoic acid (pH 8.0, 30°C) [Ticha 2017]; 5.3 mM for Decanoic acid (pH 8.0, 30°C) [Ticha 2017]
KM in Lactuca sativa: 0.045 mM for S-nitrosoglutathione (pH 8.0, 30°C) [Ticha 2017]; 0.064 mM for NADH (pH 8.0, 30°C) [Ticha 2017]; 0.066 mM for S-(hydroxymethyl)glutathione (pH 8.0, 30°C) [Ticha 2017]
Function in Lactuca sativa: evolution (GSNOR belongs to the class III alcohol dehydrogenase family) [Lindermayr 2018]; malfunction (oxidative post-translationally modification of GSNOR inhibits the activity of the enzyme suggesting a direct crosstalk between ROS- and RNS-signaling, regulatory effects of reactive oxygen species (ROS) on GSNOR, overview. Physiological function of ROS-dependent inhibition of GSNOR) [Lindermayr 2018]; cysteine residues are targets for reversible and irreversible redox-modifications and play an important role in redox signaling. GSNOR is remarkably cysteine rich. In total plant GSNORs have 14 to 16 cysteine residues. Thirteen of them are highly conserved within plant GSNORs. Three of them (Cys10, Cys271, Cys370) are located on the protein surface making them directly accessible for post-translational modifications. Moreover, three cysteine residues (Cys47, Cys177, Cys271) are located in the substrate binding site, where Cys47 and Cys177 are coordinating the catalytic Zn2+ together with His69 and a water molecule. The structural Zn2+ is coordinated by Cys99, Cys102, Cys105, and Cys113. Accessibility and physico-chemical features of cysteine residues define their redox-reactivity and the 3-dimensional structure of GSNOR allows to identifying such surface-exposed, redox-sensitive cysteine residues [Lindermayr 2018]; physiological function (nitric oxide radical (radical NO) acts as signaling molecule in plants being involved in diverse physiological processes such as germination, root growth, stomata closing and response to biotic and abiotic stress. S-Nitrosoglutathione (GSNO) is the storage and transport form of radical NO and has a very important function in radical NO signaling since it can transfer its radical NO moiety to other proteins (trans-nitrosylation). The level of GSNO and thus the level of S-nitrosylated proteins are regulated by GSNO-reductase (GSNOR). In this way, this enzyme regulates the S-nitrosothiol levels and plays a balancing role in fine-tuning radical NO signaling) [Lindermayr 2018]; evolution (GSNOR is a member of class III alcohol dehydrogenase family) [Ticha 2018]; malfunction (in leaves of Lactuca sativa during interactions with biotrophic mildews, Bremia lactucae (lettuce downy mildew), Golovinomyces cichoracearum (lettuce powdery mildew) and non-pathogen Pseudoidium neolycopersici (tomato powdery mildew) during 168 h post inoculation (hpi), the GSNOR expression is highly increased both in the early phase at 6 hpi and later phase at 72 hpi, with increased GSNOR-mediated decrease of S-nitrosothiols) [Ticha 2018]
Function in Lactuca sativa: physiological function (S-nitrosylation belongs to principal signalling pathways of nitric oxide in plant development and stress responses. Protein S-nitrosylation is regulated by S-nitrosoglutathione reductase (GSNOR) as a key catabolic enzyme of S-nitrosoglutathione (GSNO), the major intracellular S-nitrosothiol. GSNOR metabolizes S-nitrosoglutathione irreversibly to glutathione disulphide (GSSG) and ammonia (NH3)) [Ticha 2018]
Expression in Lactuca sativa: GSNOR activity and gene expression peak during early developmental stages at 20 days after germination [Ticha 2017]; up-regulated (GSNOR expression, level and activity are studied in leaves of selected genotypes of lettuce (Lactuca sativa) and wild Lactuca spp. during interactions with biotrophic mildews, Bremia lactucae (lettuce downy mildew), Golovinomyces cichoracearum (lettuce powdery mildew) and non-pathogen Pseudoidium neolycopersici (tomato powdery mildew) during 168 h post inoculation (hpi). GSNOR expression is increased in all genotypes both in the early phase at 6 hpi and later phase at 72 hpi, with a high increase observed in Lactuca sativa UCDM2 responses to all three pathogens. GSNOR protein also shows two-phase increase, with highest changes in Lactuca virosa-Bremia lactucae and Lactuca sativa cv. UCDM2-Golovinomyces cichoracearum pathosystems, whereas Pseudoidium neolycopersici induces GSNOR protein at 72 hpi in all genotypes. Similarly, a general pattern of modulated GSNOR activities in response to biotrophic mildews involves a two-phase increase at 6 and 72 hpi. Lettuce downy mildew infection causes GSNOR activity slightly increased only in resistant Lactuca saligna and Lactuca virosa genotypes. But all genotypes show increased GSNOR activity both at 6 and 72 hpi by lettuce powdery mildew. GSNOR-mediated decrease of S-nitrosothiols is observed as a general feature of Lactuca spp. response to mildew infection, which is also confirmed by immunohistochemical detection of GSNOR and GSNO in infected plant tissues. GSNOR is differentially modulated in interactions of susceptible and resistant Lactuca spp. genotypes with fungal mildews and uncover the role of S-nitrosylation in molecular mechanisms of plant responses to biotrophic pathogens. S-Nitrosothiol profiles during pathogenesis and expression pattern, overview) [Ticha 2018]
Source tissue in Lactuca sativa: leaf (GSNOR and GSNO immunodetection by confocal laser scanning microscopy) [Ticha 2018]
Subunits in Lactuca sativa: x * 41300, calculated [Ticha 2017]; homodimer [Lindermayr 2018]
Molecular weight in Lactuca sativa: 41300 Da [Ticha 2017]
pH optimum in Lactuca sativa: 8 (assay at) [Ticha 2018]
Temperature optimum in Lactuca sativa: 25 °C (assay at) [Ticha 2018]
Cloning in Lactuca sativa: gene ADH3, quantitative PCR enzyme expression analysis [Ticha 2018]
Purification in Lactuca sativa: native enzyme partially from leaf extract by gel filtration [Ticha 2018]
Names used in Lactuca sativa: ADH3 [Ticha 2017, Ticha 2018]; GSNOR [Ticha 2017, Lindermayr 2018, Ticha 2018]; S-nitrosoglutathione reductase [Lindermayr 2018, Ticha 2018]

Protein in Helianthus annuus: resistant to infection by the pathogen Plasmopara halstedii [Leterrier 2011]; A0A251UXN7 [Lindermayr 2018, Jahnova 2019]
Natural substrates and products in Helianthus annuus: S-nitrosoglutathione + NADH -> ? + NAD+ [Leterrier 2011]; S-nitrosoglutathione + NAD(P)H + H+ => GSSG + ammonia + NAD(P)+ [Lindermayr 2018]; in the dehydrogenase mode, GSNOR using NAD+ as a coenzyme the oxidation of S-hydroxymethylglutathione (HMGSH), spontaneously formed from formaldehyde and glutathione to S-formylglutathione, which is further hydrolyzed to glutathione and formate by S-formylglutathione hydrolase. In the reductase mode, GSNOR catalyzes the reduction of S-nitrosoglutathione (GSNO) using NADH to an unstable intermediate N-hydroxysulfinamide (GSNHOH). Depending on the local concentration of GSH, GSNHOH is either decomposed to glutathione disulfide (GSSG) and hydroxylamine at high GSH levels, or at low GSH levels spontaneously converts to glutathione sulfinamide (GSONH2), which can be hydrolyzed to glutathione sulfinic acid (GSOOH) and ammonia. Another factor involved in the regulation of GSNO turnover is the accessibility of NADH, a co-substrate in the reduction of GSNO [Jahnova 2019]; S-(hydroxymethyl)glutathione + NAD+ -> S-formylglutathione + NADH + H+ [Jahnova 2019]; S-nitrosoglutathione + NADH + H+ => GSSG + ammonia + NAD+ [Jahnova 2019]
Substrates and products in Helianthus annuus: plant GSNOR catalyzes the oxidation of HMGSH, geraniol, cinnamyl alcohol, omega-hydroxyfatty acids, and aliphatic alcohols with chains longer than four carbons, to corresponding aldehydes using NAD+ as a coenzyme. Short-chain alcohols, e.g. ethanol and propanol, are not enzyme substrates. In the reductase mode, plant GSNOR preferentially catalyzes the reduction of GSNO, while reactions with either aliphatic or aromatic aldehydes are insignificant [Jahnova 2019]
Cofactors in Helianthus annuus: NADH [Leterrier 2011, Lindermayr 2018, Jahnova 2019]; NADPH [Lindermayr 2018]; GSNOR cannot use NADPH in the reduction of GSNO [Jahnova 2019]
Metals and ions in Helianthus annuus: Zn2+ (the enzyme is a homodimer coordinating two zinc atoms per subunit) [Lindermayr 2018]
Inhibitors (-) in Helianthus annuus: oxidative post-translationally modification of GSNOR inhibits the activity of the enzyme suggesting a direct crosstalk between reactive oxygen species (ROS)- and reactive nitrogen species (RNS)-signaling [Lindermayr 2018]
Function in Helianthus annuus: evolution (GSNOR belongs to the class III alcohol dehydrogenase family) [Lindermayr 2018]; malfunction (oxidative post-translationally modification of GSNOR inhibits the activity of the enzyme suggesting a direct crosstalk between ROS- and RNS-signaling, regulatory effects of reactive oxygen species (ROS) on GSNOR, overview. Physiological function of ROS-dependent inhibition of GSNOR) [Lindermayr 2018]; cysteine residues are targets for reversible and irreversible redox-modifications and play an important role in redox signaling. GSNOR is remarkably cysteine rich. In total plant GSNORs have 14 to 16 cysteine residues. Thirteen of them are highly conserved within plant GSNORs. Three of them (Cys10, Cys271, Cys370) are located on the protein surface making them directly accessible for post-translational modifications. Moreover, three cysteine residues (Cys47, Cys177, Cys271) are located in the substrate binding site, where Cys47 and Cys177 are coordinating the catalytic Zn2+ together with His69 and a water molecule. The structural Zn2+ is coordinated by Cys99, Cys102, Cys105, and Cys113. Accessibility and physico-chemical features of cysteine residues define their redox-reactivity and the 3-dimensional structure of GSNOR allows to identifying such surface-exposed, redox-sensitive cysteine residues [Lindermayr 2018]; physiological function (nitric oxide radical (radical NO) acts as signaling molecule in plants being involved in diverse physiological processes such as germination, root growth, stomata closing and response to biotic and abiotic stress. S-Nitrosoglutathione (GSNO) is the storage and transport form of radical NO and has a very important function in radical NO signaling since it can transfer its radical NO moiety to other proteins (trans-nitrosylation). The level of GSNO and thus the level of S-nitrosylated proteins are regulated by GSNO-reductase (GSNOR). In this way, this enzyme regulates the S-nitrosothiol levels and plays a balancing role in fine-tuning radical NO signaling) [Lindermayr 2018]; evolution (GSNOR is evolutionarily conserved, it is reclassified as S-(hydroxymethyl)glutathione dehydrogenase (EC 1.1.1.284). FALDH and ADH3 are identical enzymes. GSNOR also is a Zn-dependent medium-chain class III alcohol dehydrogenase (ADH3, EC 1.1.1.1). GSNOR also is glutathione-dependent formaldehyde dehydrogenase (FALDH, EC 1.2.1.1). Eukaryotic GSNORs are highly conserved and unusually cysteine-rich proteins) [Jahnova 2019]
Function in Helianthus annuus: physiological function (S-nitrosoglutathione reductase (GSNOR) is the master regulator of protein S-nitrosation in plant NO signaling. GSNOR functions are mediated by its enzymatic activity, which catalyzes irreversible GSNO conversion to oxidized glutathione within the cellular catabolism of nitric oxide. GSNOR is involved in the maintenance of balanced levels of reactive nitrogen species and in the control of cellular redox state. Multiple functions of GSNOR in plant development via NO-dependent and -independent signaling mechanisms and in plant defense responses to abiotic and biotic stress conditions. It is the key enzyme of the regulation of S-nitrosation and formaldehyde detoxification. Via removing GSNO, GSNOR plays a critical role in the metabolism of RNSs, in the homeostasis of intracellular levels of NO and in control of the trans-nitrosation equilibrium between S-nitrosylated proteins and GSNO, the most common low-molecular weight S-nitrosothiol. In trans-nitrosation reactions, the nitroso group is transferred among thiols on proteins and low-molecular weight peptides. GSNO reduction by GSNOR is an irreversible reaction, and the products can no longer nitrosate cellular proteins. GSNOR is a cytosolic enzyme that catalyzes the NADH-dependent reduction of GSNO, leading to the formation of glutathione disulfide (GSSG) and ammonium. GSNOR also is glutathione-dependent formaldehyde dehydrogenase (FALDH, EC 1.2.1.1). The proper substrate for FALDH is the hemithioacetal S-hydroxymethylglutathione (HMGSH), formed nonenzymatically from formaldehyde and glutathione. The enzyme is reclassified as S-(hydroxymethyl)glutathione dehydrogenase. Enzyme reactions overview. Since GSNOR cannot use NADPH in the reduction of GSNO, it is controlled by NADH availability and increasing levels of NADH are proposed to trigger the GSNO reduction. GSNOR enzymes themselves produce NADH in the process of the oxidation of formaldehyde, formaldehyde likely triggers the reduction of GSNO, regulation of the enzyme, overview. GSNOR is involved in plant responses to cold and heat stress) [Jahnova 2019]
Expression in Helianthus annuus: down-regulated (in sunflower seedlings exposed to high temperature (38°C for 4 h), GSNOR gene expression and GSNOR activity are reduced in hypocotyls with the simultaneous accumulation of SNOs) [Lindermayr 2018]; down-regulated (GSNOR is downregulated, at the level of gene and protein expression and enzymatic activity, in mechanically damaged sunflower (Helianthus annuus) seedlings, which in turn leads to an accumulation of S-nitrosothiols, specifically GSNO) [Jahnova 2019]
Localisation in Helianthus annuus: cytosol [Lindermayr 2018, Jahnova 2019]; nucleus [Lindermayr 2018]
Source tissue in Helianthus annuus: hypocotyl (detection of S-nitrosoglutathione and S-nitrosoglutathione reductase in transverse sections of hypocotyls) [Leterrier 2011]; epidermal cell [Lindermayr 2018]; flower (petal vascular tissue) [Lindermayr 2018]; hypocotyl (cortex cells) [Lindermayr 2018]; leaf (apical meristem) [Lindermayr 2018]; root (root tip) [Lindermayr 2018]; vascular tissue [Lindermayr 2018]; seedling [Jahnova 2019]
Subunits in Helianthus annuus: homodimer [Lindermayr 2018]
Names used in Helianthus annuus: GSNO reductase [Leterrier 2011]; GSNOR [Leterrier 2011, Lindermayr 2018, Jahnova 2019]; S-nitrosoglutathione reductase [Leterrier 2011, Lindermayr 2018, Jahnova 2019]; ADH3 [Jahnova 2019]; FALDH [Jahnova 2019]; HMGSH dehydrogenase [Jahnova 2019]

References:
[Kato 1990] Kato, N. Formaldehyde dehydrogenase from methylotrophic yeasts (1990), Methods Enzymol., 188, 455-462.
[Eggeling 1980] Eggeling, L.; Sahm, H. Direct enzymatic assay for alcohol oxidase, alcohol dehydrogenase, and formaldehyde dehydrogenase in colonies of Hansenula polymorpha (1980), Appl. Environ. Microbiol., 39, 268-269.
[Eggeling 1978] Eggeling, L.; Sahm, H. Derepression and partial insensitivity to carbon catabolite repression of the methanol dissimilating enzymes in Hansenula polymorpha (1978), Eur. J. Appl. Microbiol. Biotechnol., 5, 197-202.
[Van Ophem 1994] Van Ophem, P.W.; Duine, J.A. NAD- and co-substrate (GSH or factor)-dependent formaldehyde dehydrogenases from methylotrophic microorganisms act as a class III alcohol dehydrogenase (1994), FEMS Microbiol. Lett., 116, 87-93.
[Baerends 2002] Baerends, R.J.; Sulter, G.J.; Jeffries, T.W.; Cregg, J.M.; Veenhuis, M. Molecular characterization of the Hansenula polymorpha FLD1 gene encoding formaldehyde dehydrogenase (2002), Yeast, 19, 37-42.
[Ben Ali 2007] Ben Ali, M.; Gonchar, M.; Gayda, G.; Paryzhak, S.; Maaref, M.A.; Jaffrezic-Renault, N.; Korpan, Y. Formaldehyde-sensitive sensor based on recombinant formaldehyde dehydrogenase using capacitance versus voltage measurements (2007), Biosens. Bioelectron., 22, 2790-2795.
[Demkiv 2007] Demkiv, O.M.; Paryzhak, S.Y.; Gayda, G.Z.; Sibirny, V.A.; Gonchar, M.V. Formaldehyde dehydrogenase from the recombinant yeast Hansenula polymorpha: isolation and bioanalytic application (2007), FEMS Yeast Res., 7, 1153-1159.
[Nikitina 2007] Nikitina, O.; Shleev, S.; Gayda, G.; Demkiv, O.; Gonchar, M.; Gorton, L.; Csoeregi, E.; Nistor, M. Bi-enzyme biosensor based on NAD+- and glutathione-dependent recombinant formaldehyde dehydrogenase and diaphorase for formaldehyde assay (2007), Sens. Actuators B Chem., B125, 1-9.
[Leterrier 2011] Leterrier, M.; Chaki, M.; Airaki, M.; Valderrama, R.; Palma, J.M.; Barroso, J.B.; Corpas, F.J. Function of S-nitrosoglutathione reductase (GSNOR) in plant development and under biotic/abiotic stress (2011), Plant Signal. Behav., 6, 789-793.
[Ticha 2017] Ticha, T.; Cincalova, L.; Kopecny, D.; Sedlarova, M.; Kopecna, M.; Luhova, L.; Petrivalsky, M. Characterization of S-nitrosoglutathione reductase from Brassica and Lactuca spp. and its modulation during plant development (2017), Nitric oxide, 68, 68-76.
[Lindermayr 2018] Lindermayr, C. Crosstalk between reactive oxygen species and nitric oxide in plants key role of S-nitrosoglutathione reductase (2018), Free Radic. Biol. Med., 122, 110-115 .
[Ticha 2018] Ticha, T.; Sedlarova, M.; Cincalova, L.; Trojanova, Z.D.; Mieslerova, B.; Lebeda, A.; Luhova, L.; Petrivalsky, M. Involvement of S-nitrosothiols modulation by S-nitrosoglutathione reductase in defence responses of lettuce and wild Lactuca spp. to biotrophic mildews (2018), Planta, 247, 1203-1215 .
[Jahnova 2019] Jahnova, J.; Luhova, L.; Petrivalsky, M. S-nitrosoglutathione reductase - the master regulator of protein S-nitrosation in plant NO signaling (2019), Plants (Basel), 8, 48 .
[Tagliani 2021] Tagliani, A.; Rossi, J.; Marchand, C.H.; De Mia, M.; Tedesco, D.; Gurrieri, L.; Meloni, M.; Falini, G.; Trost, P.; Lemaire, S.D.; Fermani, S.; Zaffagnini, M. Structural and functional insights into nitrosoglutathione reductase from Chlamydomonas reinhardtii (2021), Redox Biol., 38, 101806 .